One subsystem of  (BioModels MODEL2408040001), a genome-scale metabolic model of an unnamed organism: 8 reactions and 14 genes.

1. Glycolaldehyde dehydrogenase, EC 1.2.1.21
   H2O + NAD+ + Glycolaldehyde → 2 H+ + NADH + Glycolate  (cytoplasm)
   Genes: SCO3486

2. Aminomethyltransferase, EC 2.1.2.10
   H+ + 5-Formyltetrahydrofolate → H2O + 5,10-Methenyltetrahydrofolate  (cytoplasm)
   Genes: SCO3183

3. methenyltetrahydrofolate cyclohydrolase, EC 3.5.4.9
   H2O + 5,10-Methenyltetrahydrofolate ⇌ H+ + 10-Formyltetrahydrofolate  (cytoplasm)
   Genes: SCO4824

4. formyltetrahydrofolate deformylase, EC 3.5.1.10
   H2O + 10-Formyltetrahydrofolate → H+ + Formate + 5,6,7,8-Tetrahydrofolate  (cytoplasm)
   Genes: SCO4403

5. Glycine Cleavage System, EC 1.4.4.2, 1.8.1.4, 2.1.2.10
   NAD+ + Glycine + 5,6,7,8-Tetrahydrofolate → NADH + CO2 + Ammonium + 5,10-Methylenetetrahydrofolate  (cytoplasm)
   Genes: SCO5471 and SCO1378 and SCO5472 and (SCO0884 or SCO2180 or SCO4919)

6. methylenetetrahydrofolate dehydrogenase (NADP), EC 1.5.1.5
   NADP+ + 5,10-Methylenetetrahydrofolate ⇌ NADPH + 5,10-Methenyltetrahydrofolate  (cytoplasm)
   Genes: SCO4824

7. Tetrahydrofolate aminomethyltransferase, EC 2.1.2.10
   H2O + 5,10-Methenyltetrahydrofolate → H+ + 5-Formyltetrahydrofolate  (cytoplasm)
   Genes: SCO4837 or SCO5470 or SCO5364

8. 5,10-methylenetetrahydrofolate reductase (NADH), EC 1.5.1.20
   2 H+ + NADH + 5,10-Methylenetetrahydrofolate → NAD+ + 5-Methyltetrahydrofolate  (cytoplasm)
   Genes: SCO2103

Genes: SCO3183, SCO4403, SCO3486, SCO5471, SCO1378, SCO5472, SCO0884, SCO2180, SCO4919, SCO4824, SCO2103, SCO4837, SCO5470, SCO5364

Subsystem: Folate Metabolism